Caption: Graphical representation illustrating the role of the PI3K/AKT/mTOR pathway in promoting cellular growth.
Paper: PI3K/Akt/mTOR Signaling Pathway and the Biphasic Effect of Arsenic in Carcinogenesis. Qiao Yi Chen, et al. Mol Pharmacol. 2018 Jul;94(1):784-792. PMC5994485, F1
Pathway figure: PI3K/AKT/mTOR pathway in promoting cellular growth
